Organism: Homo sapiens

Complexes listed under this subunit:
- [this subunit] x2 [PDB; PDB:4ug2, PDB:7ezc, PDB:8gng]

Subunit: ADORA2A